btcC, Cytochrome P450 monooxygenase (MITE MITE0000453; uniprot A0A484FVL2, genpept ENH79268.1)

Organism: Phoma betae
Cluster: betaestacin I, betaestacin II (MIBiG BGC0001528)
Cofactors: Heme, Fe
The cytochrome P450 monooxygenase btcC further catalyzes the multistep oxidation of betaestacin IV to produce several compounds, including betaestacins Va, Vb, Vc and VI 

Reaction 1: oxidation. The cytochrome P450 monooxygenase btcC further catalyzes the multistep oxidation of betaestacin IV to produce several compounds, including betaestacins Va, Vb, Vc and VI 
  C/C1=C/C[C@@H]2[C@H]([C@H](C)C(=O)O)CC[C@@]2(C)C/C=C(\C)C/C=C2\[C@@H](C)CC[C@@H]12 => C/C1=C/C[C@@H]2[C@H]([C@H](C)C(=O)O)CC[C@@]2(C)C[C@@H](O)[C@](C)(O)C/C=C2/[C@H]1CC[C@@]2(C)O (The cytochrome P450 monooxygenase btcC further catalyzes the multistep oxidation of betaestacin IV to produce several compounds, including betaestacins Va, Vb, Vc and VI ) [intermediate]
  reaction SMARTS: C/C1=C/C[C@@H]2[C@H]([C@H](C)C(=O)O)CC[C@@]2(C)C/C=C(\C)C/C=C2\[C@@H](C)CC[C@@H]12>>C/C1=C/C[C@@H]2[C@H]([C@H](C)C(=O)O)CC[C@@]2(C)C[C@@H](O)[C@](C)(O)C/C=C2/[C@H]1CC[C@@]2(C)O
  evidence: Heterologous expression; doi:10.1016/j.tetlet.2018.02.022

References: doi:10.1016/j.tetlet.2018.02.022